MNXR164765: reaction in the MetaNetX namespace

Reaction: triacontanoyl-CoA + H2O = H(+) + triacontanoate + CoA
Mass and charge balanced.
Compounds:
- triacontanoyl-CoA (MNXM146237; chebi:76386), C51H90N7O17P3S, charge -4, SMILES CCCCCCCCCCCCCCCCCCCCCCCCCCCCCC(=O)SCCNC(=O)CCNC(=O)[C@H](O)C(C)(C)COP(=O)([O-])OP(=O)([O-])OC[C@H]1O[C@@H](N2C=NC3=C2N=CN=C3N)[C@H](O)[C@@H]1OP(=O)([O-])[O-]
- H2O (WATER; mnx:WATER), H2O, charge 0, SMILES [H]O[H]
- H(+) (MNXM1; mnx:PROTON), H, charge 1, SMILES [H+]
- triacontanoate (MNXM61353; chebi:31004), C30H59O2, charge -1, SMILES CCCCCCCCCCCCCCCCCCCCCCCCCCCCCC(=O)[O-]
- CoA (MNXM727276; chebi:57287), C21H32N7O16P3S, charge -4, SMILES CC(C)(COP(=O)([O-])OP(=O)([O-])OC[C@H]1O[C@@H](N2C=NC3=C2N=CN=C3N)[C@H](O)[C@@H]1OP(=O)([O-])[O-])[C@@H](O)C(=O)NCCC(=O)NCCS
EC numbers: 3.1.2

The same reaction in each source database:
- MetaCyc RXN-20355: triacontanoyl-CoA + H2O => triacontanoate + coenzyme A + H+
